Regulatory module: Module M10.6: transport
Species: Corynebacterium glutamicum ATCC 13032
Database: Abasy Atlas
Enriched processes: transport (GO:0006810, q = 2.3e-02)
Method: natural decomposition of the regulatory network into locally independent modules

Genes:
- cg1147: hypothetical protein
- cg1151: monooxygenase
- cg1152: monoxygenase
- cg1153: monoxygenase
- cg1156: alkanesulfonate monooxygenase
- cg1514
- cg3116: phosphoadenosine-phosphosulfate reductase
- cg3117
- cg3372: hypothetical protein
- cg4005
- cysI: sulfite reductase (hemoprotein)
- cysJ: sulfite reductase (flavoprotein)
- cysN: Sulfate adenyltransferase subunit 1
- cysR: Crp family regulatory proteins
- cysY: hypothetical protein
- cysZ: permease
- ssuA: aliphatic sulfonate binding protein
- ssuB: aliphatic sulfonate ABC transporter ATP-binding protein
- ssuC: aliphatic sulfonate ABC transporter transmembrane protein
- ssuD1: alkanesulfonate monooxygenase
- ssuR: transcription regulator protein
